PSME3 (Homo sapiens): relations recorded in PhosphoSitePlus

PSME3 has its phosphorylation controlled by CHEK2 [PMID 21659604, 25361978].